The Sonoporation-induced Pore (SiP) Family (TC 1.O.3)
=====================================================

Transporter Classification Database family. Class 1: Channels/Pores; subclass 1.O: .

The Sonoporation-induced Pore (SiP) Family

Sonoporation uses ultrasound and can be used to deliver compounds into viable cells for potential targeted drug delivery and non-viral gene transfection, revealing advantageous possibilities. The delivery is facilitated through sonoporation, the formation of temporary pores in the cell membrane induced by ultrasound. Pan et al. 2004 and Pan et al. 2005 reviewed sonoporation mechanisms that can be used to achieve optimal delivery outcomes such as high delivery efficiency and minimal cell death. Using voltage clamp techniques, they obtained real-time measurements of sonoporation of single Xenopus oocytes in the presence of Optison, an agent consisting of albumin-shelled C3F8 gas bubbles. Ultrasound (US) increased the transmembrane current as a direct result of decreased membrane resistance due to pore formation. Using voltage clamp techniques, Deng et al. 2004 obtained real-time measurements of sonoporation of single Xenopus oocyte in the presence of Optison trade mark, an agent consisting of albumin-shelled C(3)F(8) gas bubbles (mean diameter 3.2 micrometers). Ultrasound increased the transmembrane current as a direct result of decreased membrane resistance due to pore formation. Deng et al. 2004 observed a distinct delay of sonoporation following US activation and characteristic stepwise increases of transmembrane current throughout US duration. They discovered that the resealing of the cell membrane following US exposure required Ca2+ entering the cell through US-induced pores.

Sonoporation generates transient nonselective pores in cell membranes. This technique has been used for nonviral intracellular drug, protein and gene delivery, and the pore size determines the size of agents that can be delivered into the cytoplasm. Electron microscopy and atomic force microscopy have been used to gauge pore size, but changes of the transmembrane current of a single cell under voltage clamp conditions can be used for monitoring pore formation and pore size. Using Xenopus laevis oocytes, the current of single cells was measured in real-time by Zhou et al. 2009 to assess formation of pores. The mean radius of single sonopores was about 110 or 40 nm.

The ability to real time monitor sonoporation of cells provides a novel tool to study the dynamic sonoporation process and obtain optimal delivery parameters. Sonoporation mechanisms have been reviewed (Bouakaz et al. 2016; Dasgupta et al. 2016; Castle and Feinstein 2016). Cavitation-facilitated transmembrane permeability enhancement can be induced by acoustically vaporized nanodroplets (Song et al. 2021).